Dnajb6: innate immunity interactions
Curated in InnateDB. Organism: Mus musculus.

- Complex of 3 interactors (physical association). anti bait coimmunoprecipitation, skeletal muscle myoblast, myoblast cell line, PMID 16260608; affinity chromatography technology, PMID 16260608
- Complex of 3 interactors (physical association). anti tag coimmunoprecipitation, fibroblast, kidney, PMID 16260608
- Complex of 3 interactors (physical association). anti tag coimmunoprecipitation, heart, PMID 16260608
- Complex of 3 interactors (physical association). two hybrid, PMID 16260608; anti bait coimmunoprecipitation, fibroblast, embryonic fibroblast cell line, PMID 16260608
- Complex of 3 interactors (physical interaction). pull down, PMID 16260608
- Dnajb6 interacts with Hdac4 (physical association). anti bait coimmunoprecipitation, skeletal muscle myoblast, myoblast cell line, PMID 16260608; affinity chromatography technology, PMID 16260608